Pathway figure: Palmitoylation in the nucleus
Paper: Palmitoylation in the nucleus. Catherine A. Fox, et al. Nucleus. 2012 May 1;3(3):251-255. PMC3414401, F1
Candidate Homo sapiens genes, from OCR of the figure and alias matching: RIF1, SEMA6A, INSL6, LRIF1, RAP1A, RABGEF1, TERF2IP, RAP1B

Caption: Figure 1. Pfa4 in the anchoring of telomeres and the dynamics of heterochromatin in budding yeast. (A) A simplified view of pathways that anchor telomeres at the nuclear periphery. A single chromosome is shown for simplicity, and the dynamics of heterochromatin proteins (Sir proteins) between telomeric and internal (e.g., HM) heterochromatic loci are depicted. Additional details, including cell cycle specificity of the relevant pathways (depicted by dotted lines) are comprehensively discussed in reference . At the ends of chromosomes, Ku interacts with telomerase that in turn associates with the integral membrane protein Mps3 (Mps3-Ku via telomerase). The heterochromatin protein Sir4 is involved in two additional anchoring mechanisms via interactions with Mps3 and a membrane associated protein named Esc1 (Mps3-Sir4 and Esc1-Sir4).- Ku interacts with Sir4 and it also participates in another anchoring pathway involving as yet unidentified factors at the INM (Ku-other). Sir4-based anchoring pathways are also used at an internal heterochromatic loci such as HMR but are not shown. Based on our study, we propose that palmitoylated Rif1 binds to telomeric-bound Rap1 proteins and thereby contributes to telomeric anchoring, presumably because the palmitoyl group is imbedded in the INM. Rif1 also attenuates the recruitment of Sir proteins by DNA-bound Rap1. Pfa4, the palmitoyltransferase required to modify Rif1, is an integral membrane protein shown in the ER. (B) Nuclear consequences of loss of Pfa4 are depicted. Rif1 is no longer anchored in the membrane, allowing it to dissociate from telomeric clusters and redistribute into the nucleoplasm. Rif1 is now able to sample other sites in the genome with the consequence of influencing silencing or other functions at other loci. While enrichment of Rif1 at telomere clusters is diminished, interactions between Rif1 and Rap1 maintain sufficient levels of Rif1 at telomeres to leave telomeric silencing and length regulation relatively unaffected. However, the increased dynamics of Rif1 that result from loss of Pfa4 leads to a perturbation in Sir protein dynamics (bolder arrows) that in turn leads to changes in transcriptional silencing and the appearance of unusual Sir3 aggregates that are molecularly uncharacterized (not depicted, please see text).
